Relations of Homo sapiens DPYSL5 in PhosphoSitePlus, through Pathway Commons

DPYSL5 has its phosphorylation controlled by GSK3B [PMID 17287340, 25040932].
DPYSL5 has its state changed by GSK3B [PMID 15652488, 15676027, 17287340, 17607942, 25040932].